Regulated entity: RNF212
Type: protein
Organism: Homo sapiens
Identifier: Q495C1
Protein name: Probable E3 SUMO-protein ligase RNF212

Curated causal relations that act on it:
1. Ub:E2 (complex: E2 conjugating enzyme, Ubiquitin) up-regulates the activity of RNF212 by ubiquitination.
  Evidence (PMID 34199813; Homo sapiens): The ubiquitination process is mediated sequentially by three classes of enzymes consisting of a Ub-activating enzyme E1, a Ub-conjugating enzyme E2, and a Ub ligase E3. Ub is first activated by E1 in an adenosine 5′-triphosphate (ATP)-dependent manner t